codY regulon
Staphylococcus aureus subsp. aureus USA300_TCH1516, Abasy Atlas

Regulator gene: USA300HOU_1186

Targets (17):
- USA300HOU_2667, intercellular adhesion protein D
- USA300HOU_2666, N-glycosyltransferase PgaC
- Sauraur_010100004482, accessory gene regulator protein B
- Sauraur_010100004477, accessory gene regulator protein D
- Sauraur_010100004467, accessory gene regulator protein A
- Sauraur_010100004132, alpha-hemolysin
- Sauraur_010100004472, accessory gene regulator protein C
- USA300HOU_2669, intercellular adhesion protein C
- USA300HOU_2668, intercellular adhesion protein B
- Sauraur_010100014797, intercellular adhesion protein D
- USA300HOU_1099, alpha-hemolysin
- Sauraur_010100014782, intercellular adhesion protein C
- Sauraur_010100014802, N-glycosyltransferase PgaC
- USA300HOU_2034, accessory gene regulator protein C
- USA300HOU_2035, accessory gene regulator protein A
- agrB (USA300HOU_2032), accessory gene regulator protein B
- USA300HOU_2033, accessory gene regulator protein D
